Pathway figure: Role and mechanism of action of LAPTM4B in EGFR-mediated autophagy
Paper: Role and mechanism of action of LAPTM4B in EGFR-mediated autophagy. Xiaokun Ji, et al. Oncol Lett. 2022 Apr;23(4):109. PMC8848207, F2
Possible Homo sapiens genes, matched automatically to the figure's text: LAPTM4B, EGFR, ATG3, MTOR, STAT3

Caption: LAPTM4B regulates autophagy through the EGFR signaling pathway.
